TGFA-EGFR-RAS-ERK signaling pathway
KEGG network element N00229, Homo sapiens
Type: Reference

Definition
TGFA -> EGFR -> GRB2 -> SOS -> RAS -> RAF -> MEK -> ERK

Steps
Step 1: TGFA activates EGFR.
Step 2: EGFR activates GRB2.
Step 3: GRB2 activates SOS (SOS1, SOS2).
Step 4: SOS activates RAS (HRAS, KRAS, NRAS).
Step 5: RAS activates RAF (ARAF, BRAF, RAF1).
Step 6: RAF activates MEK (MAP2K1, MAP2K2).
Step 7: MEK activates ERK (MAPK1, MAPK3).

Genes
* TGFA; transforming growth factor alpha (GeneID 7039)
* EGFR; epidermal growth factor receptor (GeneID 1956)
* GRB2; growth factor receptor bound protein 2 (GeneID 2885)
* SOS1; SOS Ras/Rac guanine nucleotide exchange factor 1 (GeneID 6654)
* SOS2; SOS Ras/Rho guanine nucleotide exchange factor 2 (GeneID 6655)
* HRAS; HRas proto-oncogene, GTPase (GeneID 3265)
* KRAS; KRAS proto-oncogene, GTPase (GeneID 3845)
* NRAS; NRAS proto-oncogene, GTPase (GeneID 4893)
* ARAF; A-Raf proto-oncogene, serine/threonine kinase (GeneID 369)
* BRAF; B-Raf proto-oncogene, serine/threonine kinase (GeneID 673)
* RAF1; Raf-1 proto-oncogene, serine/threonine kinase (GeneID 5894)
* MAP2K1; mitogen-activated protein kinase kinase 1 (GeneID 5604)
* MAP2K2; mitogen-activated protein kinase kinase 2 (GeneID 5605)
* MAPK1; mitogen-activated protein kinase 1 (GeneID 5594)
* MAPK3; mitogen-activated protein kinase 3 (GeneID 5595)

Network maps
* Colorectal cancer (nt06260)
* Hepatocellular carcinoma (nt06263)
* ERK signaling (cancer) (nt06210)

Pathways
* MAPK signaling pathway (hsa04010)

References
* Marmor MD et al. Signal transduction and oncogenesis by ErbB/HER receptors. Int J Radiat Oncol Biol Phys 58:903-13 (2004) doi:10.1016/j.ijrobp.2003.06.002
* Yarden Y and Sliwkowski MX. Untangling the ErbB signalling network. Nat Rev Mol Cell Biol 2:127-37 (2001) doi:10.1038/35052073
* Scaltriti M and Baselga J. The epidermal growth factor receptor pathway: a model for targeted therapy. Clin Cancer Res 12:5268-72 (2006) doi:10.1158/1078-0432.CCR-05-1554
* Mascia F et al. The black box illuminated: signals and signaling. J Invest Dermatol 132:811-9 (2012) doi:10.1038/jid.2011.406
